KEGG pathway: Biosynthesis of secondary metabolites (part 8 of 8)

1725 reactions in ModelSEED biochemistry, ordered through shared intermediates.

1526. rxn16497 | 15,9'-dicis-phytofluene:plastoquinone oxidoreductase | Plastoquinone + 15,9'-dicis-Phytofluene <=> Plastoquinol + 9,15,9'-tricis-zeta-Carotene | EC 1.3.5.5
1527. rxn16498 | 9,15,9'-tricis-zeta-carotene cis-trans-isomerase | 9,15,9'-tricis-zeta-Carotene <=> 9,9'-Di-cis-zeta-carotene | EC 5.2.1.12; dG'0 0.0 +/- 0.0 kcal/mol (eQuilibrator)
1528. rxn16499 | 9,9'-dicis-zeta-carotene:quinone oxidoreductase | 9,9'-Di-cis-zeta-carotene + C15602 <=> 7,9,9'-tricis-Neurosporene + p-Hydroquinone | EC 1.3.5.6
1529. rxn16501 | 7,9,9'-tricis-neurosporene:quinone oxidoreductase | C15602 + 7,9,9'-tricis-Neurosporene <=> 7,9,7',9'-Tetra-cis-lycopene + p-Hydroquinone | EC 1.3.5.6
1530. rxn16534 | (S)-2,3-epoxysqualene mutase (cyclizing, cucurbitadienol-forming) | Squalene 2,3-oxide => Cucurbitadienol | EC 5.4.99.33
1531. rxn16538 | 15-cis-phytoene:acceptor oxidoreductase | 15-cis-Phytoene + A <=> Phytofluene + AH2 | EC 1.3.99.28, 1.3.99.29, 1.3.99.30, 1.3.99.31
1532. rxn16546 | (S)-squalene-2,3-epoxide hydro-lyase (arabidiol forming) | H2O + Squalene 2,3-oxide => Arabidiol | EC 4.2.1.124
1533. rxn16547 | (S)-squalene-2,3-epoxide hydro-lyase (dammarenediol-II forming) | H2O + Squalene 2,3-oxide => Dammarenediol II | EC 4.2.1.125
1534. rxn16548 | linalool hydro-lyase (myrcene-forming) | (+)-Linalool <=> H2O + Myrcene | EC 4.2.1.127; dG'0 2.2 +/- 0.4 kcal/mol (eQuilibrator)
1535. rxn16554 | geraniol hydroxymutase | Geraniol <=> (+)-Linalool | EC 5.4.4.4; dG'0 -0.8 +/- 0.6 kcal/mol (eQuilibrator)
1536. rxn16555 | (S)-2,3-epoxysqualene mutase (cyclizing, thalianol-forming) | Squalene 2,3-oxide => Thalianol | EC 5.4.99.31
1537. rxn16693 | R09852 | 19-Chloroproansamitocin <=> 20-O-Methyl-19-chloroproansamitocin
1538. rxn16694 | carbamoyl-phosphate:20-O-methyl-19-chloroproansamitocin carbamoyltransferase | Carbamoylphosphate + 20-O-Methyl-19-chloroproansamitocin <=> Phosphate + N-Demethyl-desepoxymaytansinol | EC 2.1.3.-
1539. rxn16695 | R09854 | Isobutyryl-CoA + N-Demethyl-desepoxymaytansinol <=> CoA + N-Demethyl-desepoxyansamitocin P-3
1540. rxn16696 | R09855 | N-Demethyl-desepoxyansamitocin P-3 <=> N-Demethylansamitocin P-3
1541. rxn16697 | S-adenosyl-L-methionine:N-demethylansamitocin-P-3 N-methyltransferase | S-Adenosyl-L-methionine + N-Demethylansamitocin P-3 <=> S-Adenosyl-homocysteine + H+ + C15003P3 | EC 2.1.1.-
1542. rxn16698 | UDP-glucose:N-demethylansamitocin-P-3 beta-D-glucosyltransferase | UDP-glucose + N-Demethylansamitocin P-3 <=> UDP + H+ + Ansamitocinoside P-3 | EC 2.4.1.-
1543. rxn16702 | ent-isokaurene,NADPH:oxygen oxidoreductase (hydroxylating) | NADPH + O2 + H+ + ent-Isokaurene => H2O + NADP + ent-2alpha-Hydroxyisokaurene | EC 1.14.13.143
1544. rxn16706 | 9beta-pimara-7,15-diene,NADPH:oxygen 19-oxidoreductase | 3 NADPH + 3 O2 + 2 H+ + 9beta-Pimara-7,15-diene => 4 H2O + 3 NADP + 9beta-Pimara-7,15-dien-19-oate | EC 1.14.13.144
1545. rxn16707 | ent-cassa-12,15-diene,NADPH:oxygen 11-oxidoreductase | NADPH + O2 + H+ + ent-Cassa-12,15-diene => H2O + NADP + ent-11beta-Hydroxycassa-12,15-diene | EC 1.14.13.145
1546. rxn16714 | geranylgeranyl-diphosphate diphosphohydrolase [(13E)-labda-7,13-dien-15-ol-forming] | H2O + Geranylgeranyl diphosphate => PPi + (13E)-Labda-7,13-dien-15-ol | EC 3.1.7.10
1547. rxn16741 | ent-copalyl-diphosphate diphosphate-lyase (cyclizing, ent-isokaurene-forming) | Copalyl diphosphate <=> PPi + ent-Isokaurene | EC 4.2.3.103
1548. rxn16751 | (3S)-2,3-epoxy-2,3-dihydrosqualene mutase (cyclizing, marneral-forming) | Squalene 2,3-oxide => Marneral | EC 5.4.99.53
1549. rxn16759 | stemod-13(17)-ene,NADPH:oxygen 19-oxidoreductase | 3 NADPH + 3 O2 + 2 H+ + Stemod-13(17)-ene => 4 H2O + 3 NADP + syn-Stemoden-19-oate | EC 1.14.13.144
1550. rxn16760 | (+)-linalool,NADH:oxygen oxidoreductase (8-hydroxylating) | NADH + O2 + H+ + (+)-Linalool => H2O + NAD + (E)-3,7-Dimethylocta-1,6-diene-3,8-diol | EC 1.14.13.151
1551. rxn16761 | (-)-linalool,NADH:oxygen oxidoreductase (8-hydroxylating) | NADH + O2 + H+ + (-)-Linalool => H2O + NAD + (E)-3,7-Dimethylocta-1,6-diene-3,8-diol | EC 1.14.13.151
1552. rxn16762 | 8-hydroxylinalool,NADH:oxygen 8-oxidoreductase | NADH + O2 + H+ + (E)-3,7-Dimethylocta-1,6-diene-3,8-diol => 2 H2O + NAD + (6E)-8-Oxolinalool | EC 1.14.13.-, 1.14.13.151
1553. rxn16838 | menaquinone:oxidized-dithiothreitol oxidoreductase | Dithiothreitol + 2,3-Epoxymenaquinone <=> H2O + Oxidized dithiothreitol + mql7 | EC 1.1.4.1
1554. rxn16841 | R09995 | H2O + Starch <=> TRHL
1555. rxn19950 | (-)-trans-isopiperitenol:NAD+ oxidoreductase | NAD + (-)-trans-Isopiperitenol <=> NADH + H+ + (-)-Isopiperitenone | EC 1.1.1.223; dG'0 2.2 +/- 0.4 kcal/mol (eQuilibrator)
1556. rxn20209 | (-)-alpha-terpineol synthase | H2O + Geranyldiphosphate => PPi + (L)-alpha-Terpineol | EC 4.2.3.111
1557. rxn20522 | glucose-6-phosphate isomerase | beta-D-Glucose 6-phosphate <=> beta-D-Fructose 6-phosphate | EC 5.3.1.9; dG'0 0.7 +/- 0.3 kcal/mol (openTECR)
1558. rxn20583 | phosphoglucose mutase | Glucose-1-phosphate <=> alpha-D-Glucose 6-phosphate | EC 5.4.2.2; dG'0 -1.7 +/- 0.6 kcal/mol (openTECR)
1559. rxn20627 | protoporphyrinogen oxidase | 3 O2 + ProtoporphyrinogenIX <=> 3 H2O2 + Protoporphyrin | EC 1.3.3.4
1560. rxn21140 | RXN-10824.c | O2 + 2-Hydroxyethylphosphonate => Formate + H+ + Hydroxymethylphosphonate | EC 1.13.11.72
1561. rxn21400 | cytochrome P450 90C1 | NADPH + O2 + H+ + 22alpha-Hydroxy-5alpha-campestan-3-one => H2O + NADP + 3-Dehydro-6-deoxoteasterone | EC 1.14.13.112
1562. rxn22126 | copal-8-ol diphosphate hydratase | H2O + Geranylgeranyl diphosphate => (13E)-8alpha-hydroxylabda-13-en-15-yl diphosphate | EC 4.2.1.133
1563. rxn22791 | 6-amino-6-deoxyfutalosine hydrolase | H2O + 6-amino-6-deoxyfutalosine <=> Adenine + Dehypoxanthine futalosine | EC 3.2.2.-, 3.2.2.30; dG'0 -4.2 +/- 1.6 kcal/mol (dGPredictor)
1564. rxn23248 | 6-deoxyerythronolide B monooxygenase | NADPH + O2 + H+ + 6-Deoxyerythronolide B => H2O + NADP + Erythronolide B | EC 1.14.13.-, 1.14.13.188
1565. rxn23402 | 2-deoxystreptamine glucosyltransferase | UDP-glucose + 2-Deoxystreptamine <=> UDP + H+ + 2'-deamino-2'-hydroxyparomamine | EC 2.4.1.-, 2.4.1.284; dG'0 -1.5 +/- 0.6 kcal/mol (eQuilibrator)
1566. rxn23406 | glutamate--2''-deamino-2''-hydroxyparomamine aminotransferase | 2-Oxoglutarate + 2'-deamino-2'-hydroxyneamine <=> L-Glutamate + 2'-deamino-2'-hydroxy-6'-oxoparomamine | EC 2.6.1.-, 2.6.1.94; dG'0 1.0 +/- 0.5 kcal/mol (eQuilibrator)
1567. rxn23419 | glutamate--6'-oxoparomanine aminotransferase | 2-Oxoglutarate + Neamine <=> L-Glutamate + 6'-Dehydro-6'-oxoparomamine | EC 2.6.1.-, 2.6.1.93; dG'0 1.4 +/- 0.5 kcal/mol (eQuilibrator)
1568. rxn23435 | 2'-deamino-2'-hydroxyparomamine 6'-oxidase | O2 + 2'-deamino-2'-hydroxyparomamine => H2O2 + 2'-deamino-2'-hydroxy-6'-oxoparomamine | EC 1.1.3.-
1569. rxn23443 | glutamate--6'-oxoneomycin C aminotransferase | 2-Oxoglutarate + Neomycin C <=> L-Glutamate + 6'''-Deamino-6'''-dehydro-6'''-oxoneomycin C | EC 2.6.1.-, 2.6.1.95; dG'0 2.2 +/- 0.5 kcal/mol (eQuilibrator)
1570. rxn23599 | miltiradiene synthase | Copalyl diphosphate => PPi + miltiradiene | EC 4.2.3.-, 4.2.3.131
1571. rxn23869 | RXN-3601.c | NADPH + H+ + Vestitone <=> NADP + DMI | EC 1.1.1.246, 1.1.1.348; dG'0 -2.1 +/- 0.4 kcal/mol (eQuilibrator)
1572. rxn23877 | RXN-3765.n | NADPH + O2 + H+ + Pseudobaptigenin => H2O + NADP + 2',7-Dihydroxy-4',5'-methylenedioxyisoflavone | EC 1.14.13.53
1573. rxn23885 | RXN-4002.c | S-Adenosyl-L-methionine + (+)-6a-Hydroxymaackiain <=> S-Adenosyl-homocysteine + H+ + Pisatin | EC 2.1.1.270
1574. rxn24038 | CYP79D2 | NADPH + O2 + H+ + N-hydroxy-L-valine => H2O + NADP + N,N-dihydroxy-L-valine
1575. rxn24040 | N,N-dihydroxy-L-valine carboxy-lyase | H+ + N,N-dihydroxy-L-valine => H2O + CO2 + Isobutyraldehyde oxime
1576. rxn24042 | 2-methylpropanal-oxime cis-trans isomerase | Isobutyraldehyde oxime <=> (Z)-2-methylpropanal-oxime | dG'0 0.0 +/- 0.0 kcal/mol (eQuilibrator)
1577. rxn25164 | RXN-8807.c | Acetyl-CoA + Succinate <=> Acetate + Succinyl-CoA | EC 2.8.3.18; dG'0 -1.5 +/- 1.5 kcal/mol (dGPredictor)
1578. rxn25725 | CYP79D3 | NADPH + O2 + H+ + 2-(hydroxyamino)-3-methylpentanoate => H2O + NADP + N,N-dihydroxy-L-isoleucine
1579. rxn26064 | undecaprenyl-phosphate 4-deoxy-4-formamido-L-arabinose transferase | UDP-L-Ara4FN + di-trans,poly-cis-Undecaprenyl phosphate <=> UDP + Undecaprenyl phosphate alpha-L-Ara4FN | EC 2.4.2.53, 2.7.8.30
1580. rxn27702 | ALDOSE-1-EPIMERASE-RXN.d | alpha-D-Glucose <=> beta-D-Glucose | EC 5.1.3.3; dG'0 -0.5 +/- 0.0 kcal/mol (openTECR)
1581. rxn28025 | N-acetylglucosamine-1-phosphate uridyltransferase | UTP + H+ + N-Acetyl-alpha-D-glucosamine 1-phosphate <=> PPi + UDP-N-acetylglucosamine | EC 2.7.7.23; dG'0 0.4 +/- 0.0 kcal/mol (openTECR)
1582. rxn28380 | RXN1F-93.r | O2 + 2-Oxoglutarate + Aromadendrin => H2O + CO2 + Succinate + H+ + Kaempferol | EC 1.14.11.23
1583. rxn28386 | CrtZ | NADH + O2 + H+ + beta-Carotene => H2O + NAD + beta-Cryptoxanthin | EC 1.14.13.129
1584. rxn28387 | CrtZ | NADH + O2 + H+ + beta-Cryptoxanthin => H2O + NAD + Zeaxanthin | EC 1.14.13.129
1585. rxn29919 | TRANSALDOL-RXN.d | Glyceraldehyde3-phosphate + Sedoheptulose7-phosphate <=> D-Erythrose4-phosphate + beta-D-Fructose 6-phosphate | EC 2.2.1.2; dG'0 0.0 +/- 0.3 kcal/mol (openTECR)
1586. rxn31235 | 2-oxoacid dehydrogenase family protein | Succinyl-CoA + Enzyme N6-(dihydrolipoyl)lysine <=> CoA + [Dihydrolipoyllysine-residue succinyltransferase] S-succinyldihydrolipoyllysine | EC 2.3.1.61
1587. rxn31240 | glucose-6-phosphate isomerase, putative | alpha-D-Glucose 6-phosphate <=> beta-D-Glucose 6-phosphate | EC 5.1.3.15; dG'0 -0.3 +/- 0.0 kcal/mol (openTECR)
1588. rxn31433 | R_acetyl_CoA_enzyme_N6__dihydrolipoyl_lysine_S_acetyltransferase | Acetyl-CoA + Enzyme N6-(dihydrolipoyl)lysine <=> CoA + [Dihydrolipoyllysine-residue acetyltransferase] S-acetyldihydrolipoyllysine
1589. rxn33502 | N-Acetyl-D-glucosamine 1-phosphate 1,6-phosphomutase | N-Acetyl-D-glucosamine 6-phosphate <=> N-Acetyl-alpha-D-glucosamine 1-phosphate | EC 5.4.2.3; dG'0 1.1 +/- 0.0 kcal/mol (openTECR)
1590. rxn35530 | ketol-acid reductoisomerase, (R)-2,3-Dihydroxy-3-methylbutanoate forming | NADPH + H+ + 2-Oxo-3-hydroxyisovalerate <=> NADP + (R)-2,3-Dihydroxy-3-methylbutanoate | dG'0 -6.4 +/- 0.3 kcal/mol (eQuilibrator)
1591. rxn36857 | quinone reductase | NADH + H+ + Vitamin K1 <=> NAD + Phytonadiol | EC 1.6.5.2
1592. rxn37181 | 2-deoxy-scyllo-inosamine dehydrogenase | NADP + 2-Deoxy-scyllo-inosamine <=> NADPH + H+ + 2-Deoxy-3-keto-scyllo-inosamine | EC 1.1.1.-; dG'0 2.2 +/- 0.4 kcal/mol (eQuilibrator)
1593. rxn37424 | RXN-9643.c.metaexp.CPD-12575_CPD-12699 | UDP-glucose + (2R)-2-Hydroxy-2-methylbutanenitrile <=> UDP + H+ + Lotaustralin | EC 2.4.1.63
1594. rxn38541 | RXN1F-461.e.maizeexp.CPD-12575 | UDP-glucose + Kaempferol => UDP + H+ + Kaempferol 3-O-glucoside | EC 2.4.1.91; dG'0 -18.3 +/- 0.5 kcal/mol (eQuilibrator)
1595. rxn39262 | D-glucose:quinone 1-oxidoreductase | D-Glucose + C15602 <=> Gluconolactone + p-Hydroquinone | EC 1.1.5.9
1596. rxn39286 | L-proline:quinone oxidoreductase | L-Proline + C15602 <=> 1-Pyrroline-5-carboxylate + p-Hydroquinone | EC 1.5.5.2
1597. rxn39307 | 2-oxoglutarate:[dihydrolipoyllysine-residue succinyltransferase]-lipoyllysine 2-oxidoreductase (decarboxylating, acceptor-succinylating) | 2-Oxoglutarate + H+ + Enzyme N6-(lipoyl)lysine <=> CO2 + [Dihydrolipoyllysine-residue succinyltransferase] S-succinyldihydrolipoyllysine
1598. rxn39382 | (S)-2-methylbutanoyl-CoA:acceptor 2,3-oxidoreductase | A + (S)-2-Methylbutanoyl-CoA <=> Tiglyl-CoA + AH2
1599. rxn39387 | unnamed reaction | 2-Hydroxyethyl-ThPP + Enzyme N6-(lipoyl)lysine <=> TPP + [Dihydrolipoyllysine-residue acetyltransferase] S-acetyldihydrolipoyllysine
1600. rxn39413 | Oripavine,2-oxoglutarate:oxygen oxidoreductase (6-O-demethylating) | O2 + 2-Oxoglutarate + Oripavine => CO2 + Succinate + Formaldehyde + Morphinone
1601. rxn39451 | 2,3,4,5-tetrahydrodipicolinate:NAD+ 4-oxidoreductase | NADH + H+ + (2S,4S)-4-Hydroxy-2,3,4,5-tetrahydrodipicolinate => H2O + NAD + tetrahydrodipicolinate | EC 1.17.1.8; dG'0 -13.3 +/- 0.4 kcal/mol (eQuilibrator)
1602. rxn39452 | 2,3,4,5-tetrahydrodipicolinate:NADP+ 4-oxidoreductase | NADPH + H+ + (2S,4S)-4-Hydroxy-2,3,4,5-tetrahydrodipicolinate => H2O + NADP + tetrahydrodipicolinate | dG'0 -13.2 +/- 0.4 kcal/mol (eQuilibrator)
1603. rxn39484 | thebaine,2-oxoglutarate:oxygen oxidoreductase (6-O-demethylating) | O2 + 2-Oxoglutarate + Thebaine => CO2 + Succinate + Formaldehyde + Neopinone | EC 1.14.11.31
1604. rxn39485 | thebaine,2-oxoglutarate:oxygen oxidoreductase (3-O-demethylating) | O2 + 2-Oxoglutarate + Thebaine => CO2 + Succinate + Formaldehyde + Oripavine | EC 1.14.11.32
1605. rxn39493 | S-Adenosyl-L-methionine:3'-hydroxy-N-methyl-(S)-coclaurine 4'-O-methyltransferase | S-Adenosyl-L-methionine + (S)-6-O-Methylnorlaudanosoline <=> S-Adenosyl-homocysteine + H+ + (S)-Norreticuline
1606. rxn39500 | 4-keto-anhydrotetracycline:FADH2 oxidoreductase (7-halogenating) | O2 + H+ + Cl- + FADH2 + 4-Dedimethylamino-4-oxo-anhydrotetracycline => 2 H2O + FAD + 4-Dedimethylamine-4-oxo-anhydro-7-Cl-tetracycline
1607. rxn39503 | erythromycin-B,NADPH:oxygen oxidoreductase (12-hydroxylating) | NADPH + O2 + H+ + Erythromycin B => H2O + NADP + Abomacetin
1608. rxn39504 | erythromycin-D,NADPH:oxygen oxidoreductase (12-hydroxylating) | NADPH + O2 + H+ + Erythromycin D => H2O + NADP + Erythromycin C | EC 1.14.13.154
1609. rxn39506 | unnamed reaction | L-Arginine + 1D-1-Guanidino-3-amino-1,3-dideoxy-scyllo-inositol 6-phosphate <=> Ornithine + Streptidine 6-phosphate
1610. rxn39608 | (+)-trans-carveol: NAD+ oxidoreductase | NAD + (+)-trans-Carveol <=> NADH + H+ + (+)-(S)-Carvone | EC 1.1.1.275; dG'0 2.2 +/- 0.4 kcal/mol (eQuilibrator)
1611. rxn39679 | ATP-dependent ferredoxin:protochlorophyllide-a 7,8-oxidoreductase | 2 ADP + 2 Phosphate + Chlorophyllide + Oxidizedferredoxin <=> 2 H2O + 2 ATP + Protochlorophyllide + Reducedferredoxin
1612. rxn39682 | Copalyl-diphosphate diphosphate-lyase (cyclizing) | Copalyl diphosphate => PPi + Abietadiene | EC 4.2.3.18
1613. rxn39683 | copalyl-diphosphate diphosphate-lyase [abieta-8(14),12-diene-forming] | Copalyl diphosphate => PPi + Levopimaradiene | EC 4.2.3.32
1614. rxn39684 | ent-copalyl-diphosphate diphosphate-lyase [ent-abieta-8(14),12-diene-forming] | Copalyl diphosphate => PPi + Neoabietadiene | EC 4.2.3.132
1615. rxn39685 | ent-Copalyl-diphosphate diphosphate-lyase [ent-abieta-8(14),12-diene-forming] | Copalyl diphosphate => PPi + Palustradiene
1616. rxn39686 | 9alpha-Copalyl-diphosphate diphosphate-lyase (aphidicolan-16beta-ol-forming) | H2O + syn-Copalyl diphosphate <=> PPi + Aphidicolan-16beta-ol
1617. rxn39688 | Abietadiene,NADPH:oxygen oxidoreductase (18-hydroxylating) | NADPH + O2 + H+ + Abietadiene => H2O + NADP + Abietol
1618. rxn39689 | Abietadienol,NADPH:oxygen oxidoreductase (18-hydroxylating) | NADPH + O2 + H+ + Abietol => 2 H2O + NADP + Abietal
1619. rxn39690 | Abietadienal:NAD+ oxidoreductase | H2O + NAD + Abietal => NADH + 2 H+ + Abietate | EC 1.2.1.74; dG'0 -8.6 +/- 0.4 kcal/mol (eQuilibrator)
1620. rxn39692 | carvone reductase | AH2 + (+)-(S)-Carvone <=> (1R,4S)-Iso-dihydrocarvone + A
1621. rxn39703 | NADPH:oxygen oxidoreductase | NADPH + O2 + H+ + (1R,4S)-Iso-dihydrocarvone => H2O + NADP + (4S,7R)-4-Isopropenyl-7-methyl-2-oxo-oxepanone
1622. rxn39709 | (1S,2S,4R)-menth-8-ene-1,2-diol:NAD+ 2-oxidoreductase | NAD + Limonene-1,2-diol <=> NADH + H+ + (1S,4R)-1-Hydroxy-2-oxolimonene | EC 1.1.1.297; dG'0 2.2 +/- 0.4 kcal/mol (eQuilibrator)
1623. rxn39710 | (1S,4R)-1-hydroxymenth-8-en-2-one,NADPH:oxygen oxidoreductase | NADPH + O2 + H+ + (1S,4R)-1-Hydroxy-2-oxolimonene => H2O + NADP + (4R)-7-Hydroxy-4-isopropenyl-7-methyl-2-oxo-oxepanone
1624. rxn39711 | alpha-Pinene dehydrogenase | O2 + AH2 + alpha-Pinene <=> H2O + Myrtenol + A
1625. rxn39714 | (+)-cis-isopulegone:NADP+ oxidoreductase | NADPH + H+ + (-)-Isopiperitenone <=> NADP + (+)-cis-Isopulegone | EC 1.3.1.82; dG'0 1.3 +/- 0.7 kcal/mol (eQuilibrator)
1626. rxn39715 | (-)-menthone:NADP+ oxidoreductase | NADPH + H+ + Pulegone <=> NADP + l-Menthone | dG'0 -1.4 +/- 0.7 kcal/mol (eQuilibrator)
1627. rxn39716 | (+)-Pulegone reductase | NADPH + H+ + Pulegone <=> NADP + (+)-Isomenthone | EC 1.3.1.81; dG'0 -1.4 +/- 0.7 kcal/mol (eQuilibrator)
1628. rxn39722 | unnamed reaction | 2 NADPH + 2 O2 + 2 H+ + 5-O-beta-D-Mycaminosyltylactone => 3 H2O + 2 NADP + 20-Oxo-5-O-beta-mycaminosyltylactone
1629. rxn39724 | unnamed reaction | 2 NADPH + 2 O2 + 2 H+ + 8,8a-Deoxyoleandolide => 3 H2O + 2 NADP + Oleandolide
1630. rxn39725 | unnamed reaction | dTDP-alpha-D-desosamine + L-Oleandrosyl-oleandolide <=> H+ + dTDP + Romicil | dG'0 -4.8 +/- 0.7 kcal/mol (eQuilibrator)
1631. rxn39727 | dTDP-3-dimethylamino-3,4,6-trideoxy-alpha-D-glucopyranose:narbonolide 3-dimethylamino-4,6-dideoxy-alpha-D-glucosyltransferase | dTDP-alpha-D-desosamine + Narbonolide <=> H+ + dTDP + Narbomycin | dG'0 -4.7 +/- 0.7 kcal/mol (eQuilibrator)
1632. rxn39731 | kaempferol,NADPH:oxygen oxidoreductase (3'-hydroxylating) | NADPH + O2 + 2 H+ + Kaempferol => H2O + NADP + Quercetin
1633. rxn39733 | UDP-3-ketoglucose:L-glutamate aminotransferase | L-Glutamate + UDP-3-ketoglucose <=> 2-Oxoglutarate + UDP-kanosamine | dG'0 6.6 +/- 0.6 kcal/mol (eQuilibrator)
1634. rxn39737 | (S)-4-hydroxymandelate:oxygen 1-oxidoreductase | O2 + (S)-4-Hydroxymandelate => H2O2 + 4-Hydroxybenzoylformate | EC 1.1.3.46
1635. rxn39738 | (S)-3,5-dihydroxyphenylglycine:2-oxoglutarate aminotransferase | 2-Oxoglutarate + 3,5-Dihydroxy-phenylglycine <=> L-Glutamate + 3,5-Dihydroxyphenylglyoxylate | EC 2.6.1.103; dG'0 -1.6 +/- 0.5 kcal/mol (eQuilibrator)
1636. rxn39739 | unnamed reaction | Acetyl-CoA + 7 Malonyl-CoA + ACP <=> 7 CoA + 7 CO2 + 3,5,7,9,11,13,15-Heptaoxo-hexadecanoyl-[acp]
1637. rxn39741 | unnamed reaction | 8 Malonyl-CoA + Malonamoyl-CoA + ACP <=> 9 CoA + 8 CO2 + 18-Carbamoyl-3,5,7,9,11,13,15,17-octaoxo-octadecanoyl-[acp]
1638. rxn39742 | unnamed reaction | NADPH + H+ + 18-Carbamoyl-3,5,7,9,11,13,15,17-octaoxo-octadecanoyl-[acp] <=> NADP + 18-Carbamoyl-9-hydroxy-3,5,7,11,13,15,17-octaoxo-octadecanoyl-[acp]
1639. rxn39746 | unnamed reaction | Jadomycin A => Jadomycin B
1640. rxn39747 | auramycinone:NADP+ 7-oxidoreductase | NADPH + H+ + Auraviketone <=> NADP + Auramycinone | dG'0 -2.2 +/- 0.4 kcal/mol (eQuilibrator)
1641. rxn39748 | unnamed reaction | O2 + H+ + 12-Deoxyaklanonic acid => H2O + Aklanonic acid
1642. rxn39749 | aklavinone:NADP+ 7-oxidoreductase | NADPH + H+ + Aklaviketone <=> NADP + Aklavinone | EC 1.1.1.362; dG'0 -2.2 +/- 0.4 kcal/mol (eQuilibrator)
1643. rxn39750 | aklavinone,NADPH:oxygen oxidoreductase (12-hydroxylating) | NADPH + O2 + H+ + Aklavinone => H2O + NADP + epsilon-Rhodomycinone | EC 1.14.13.180
1644. rxn39751 | unnamed reaction | H+ + Methanol + D 788-1 => H2O + Rhodomycin D
1645. rxn39752 | S-adenosyl-L-methionine:13-deoxycarminomycin O-methyltransferase | S-Adenosyl-L-methionine + 13-Deoxycarminomycin <=> S-Adenosyl-homocysteine + H+ + Feudomycin A
1646. rxn39753 | 13-deoxydaunorubicin,NADPH:oxygen oxidoreductase (13-hydroxylating) | NADPH + O2 + H+ + Feudomycin A => H2O + NADP + 13-Dihydrodaunorubicin | EC 1.14.13.181
1647. rxn39754 | 13-dihydrodaunorubicin,NADPH:oxygen oxidoreductase (13-hydroxylating) | NADPH + O2 + H+ + 13-Dihydrodaunorubicin => 2 H2O + NADP + Daunomycin | EC 1.14.13.181
1648. rxn39755 | daunorubicin,NADPH:oxygen oxidoreductase (hydroxylating) | NADPH + O2 + H+ + Daunomycin => H2O + NADP + Adriamycin
1649. rxn39756 | 13-deoxycarminomycin,NADPH:oxygen oxidoreductase (13-hydroxylating) | NADPH + O2 + H+ + 13-Deoxycarminomycin => H2O + NADP + 13-Dihydrocarminomycin
1650. rxn39757 | 13-dihydrocarminomycin,NADPH:oxygen oxidoreductase | NADPH + O2 + H+ + 13-Dihydrocarminomycin => 2 H2O + NADP + Carminomycin
1651. rxn39758 | S-adenosyl-L-methionine:carminomycin 4-O-methyltransferase | S-Adenosyl-L-methionine + Carminomycin <=> S-Adenosyl-homocysteine + H+ + Daunomycin | EC 2.1.1.292
1652. rxn39759 | unnamed reaction | O2 + 5-Deoxodihydrokalafungin => H2O + Dihydrokalafungin
1653. rxn39760 | unnamed reaction | 2 DHK-OH => 7 H+ + Actinorhodin
1654. rxn39761 | tetracenomycin-F1:oxygen C5-monooxygenase | O2 + H+ + Tetracenomycin F1 => H2O + Tetracenomycin D3 | EC 1.13.12.21
1655. rxn39762 | S-adenosyl-L-methionine:tetracenomycin-E O-methyltransferase | S-Adenosyl-L-methionine + Tetracenomycin E <=> S-Adenosyl-homocysteine + Tetracenomycin A2
1656. rxn39763 | unnamed reaction | 2 NADPH + 2 O2 + 2 H+ + Tetracenomycin A2 => H2O + 2 NADP + Tetracenomycin C
1657. rxn39764 | S-adenosyl-L-methionine:premithramycin-A3' C-methyltransferase | S-Adenosyl-L-methionine + Premithramycin A3 <=> S-Adenosyl-homocysteine + H+ + Premithramycin A3
1658. rxn39767 | unnamed reaction | Coumermycin D + 2 Pyrrole-2-carboxyl-[pcp] <=> Coumermycin
1659. rxn39768 | unnamed reaction | Novclobiocin 104 + Pyrrole-2-carboxyl-[pcp] <=> Clorobiocin
1660. rxn39770 | unnamed reaction | ATP + 3-Amino-4,7-dihydroxycoumarin + 3-Methylpyrrole-2,4-dicarboxylic acid <=> PPi + AMP + 5-[[(4,7-Dihydroxy-2-oxo-2H-1-benzopyran-3-yl)amino]carbonyl]-4-methyl-1H-pyrrole-3-carboxylate
1661. rxn39771 | unnamed reaction | ATP + 2 S-Adenosyl-L-methionine + 3-Amino-4,7-dihydroxycoumarin + 5-[[(4,7-Dihydroxy-2-oxo-2H-1-benzopyran-3-yl)amino]carbonyl]-4-methyl-1H-pyrrole-3-carboxylate => PPi + AMP + 2 S-Adenosyl-homocysteine + 2 H+ + Coumermic acid
1662. rxn39784 | unnamed reaction | Acetyl-CoA + Demethyl-desacetyl-rifamycin SV <=> CoA + 27-O-Demethyl-rifamycin SV
1663. rxn39785 | S-adenosyl-L-methionine:27-O-demethylrifamycin-SV 27-O-methyltransferase | S-Adenosyl-L-methionine + 27-O-Demethyl-rifamycin SV <=> S-Adenosyl-homocysteine + H+ + Rifamycin | EC 2.1.1.315
1664. rxn39808 | unnamed reaction | O2 + Reduced flavoprotein + 6-Deoxocastasterone <=> H2O + Oxidized flavoprotein + 6alpha-Hydroxy-castasterone
1665. rxn39809 | unnamed reaction | O2 + Reduced flavoprotein + 6alpha-Hydroxy-castasterone <=> 2 H2O + Oxidized flavoprotein + Castasterone
1666. rxn39817 | alpha-carotene,NADH:oxygen 3-oxidoreductase | NADH + O2 + H+ + alpha-Carotene => H2O + NAD + Zeinoxanthin
1667. rxn39818 | Zeinoxanthin,hydrogen-donor:oxygen oxidoreductase (3'-hydroxylating) | O2 + Zeinoxanthin + AH2 <=> H2O + Lutein + A
1668. rxn39828 | unnamed reaction | 2-Methyl-1-hydroxybutyl-TPP + Enzyme N6-(lipoyl)lysine <=> TPP + S-(2-Methylbutanoyl)-dihydrolipoamide-E
1669. rxn39845 | geranyl-diphosphate diphosphate-lyase [(3R)-linalool-forming] | H2O + Geranyldiphosphate => PPi + (-)-Linalool | EC 4.2.3.26
1670. rxn39852 | unnamed reaction | 6-Hydroxydaidzein => 2,6,7,4'-Tetrahydroxyisoflavanone
1671. rxn39854 | calycosin,NADPH:oxygen oxidoreductase (methylenedioxy-bridge-forming) | NADPH + O2 + H+ + Calycosin => 2 H2O + NADP + Pseudobaptigenin
1672. rxn39855 | (+)-sophorol:NADP+ oxidoreductase | NADPH + 2 H+ + 2',7-Dihydroxy-4',5'-methylenedioxyisoflavone <=> NADP + (+)-Sophorol
1673. rxn39895 | (2E,6E)-farnesyl-diphosphate diphosphate-lyase [(E)-alpha-bisabolene-forming] | Farnesyldiphosphate => PPi + (E)-alpha-Bisabolene | EC 4.2.3.38
1674. rxn39900 | (R)-phenyllactyl-CoA:tropine O-phenyllactyltransferase | Tropine + (R)-Phenyllactyl-CoA <=> CoA + Littorine | dG'0 0.2 +/- 0.6 kcal/mol (eQuilibrator)
1675. rxn39901 | vanillylamine:succinate-semialdehyde aminotransferase | GABA + Vanillin <=> 4-Oxobutanoate + Vanillylamine | dG'0 1.3 +/- 0.6 kcal/mol (eQuilibrator)
1676. rxn39912 | dehypoxanthine futalosine:S-adenosyl-L-methionine oxidoreductase (cyclizing) | S-Adenosyl-L-methionine + Dehypoxanthine futalosine => L-Methionine + H+ + 5'-Deoxyadenosine + Cyclic de-hypoxanthine futalosine | EC 1.21.98.1, 1.21.99.2
1677. rxn39932 | (2E,6E)-farnesyl-diphosphate:isopentenyl-diphosphate farnesyltranstransferase (adding 7 isopentenyl units) | 7 Isopentenyldiphosphate + Farnesyldiphosphate => 7 PPi + all-trans-Decaprenyl diphosphate | EC 2.5.1.91
1678. rxn39960 | unnamed reaction | Starch <=> TRHL
1679. rxn39973 | unnamed reaction | H+ + N,N-dihydroxy-L-isoleucine => H2O + CO2 + 2-methylbutanal oxime
1680. rxn39974 | unnamed reaction | 2-methylbutanal oxime <=> (Z)-2-methylbutanal oxime | dG'0 0.0 +/- 0.0 kcal/mol (eQuilibrator)
1681. rxn39975 | unnamed reaction | NADPH + O2 + H+ + (Z)-2-methylbutanal oxime => 2 H2O + NADP + (2R)-2-Hydroxy-2-methylbutanenitrile
1682. rxn39976 | unnamed reaction | NADPH + O2 + H+ + (Z)-2-methylpropanal-oxime => 2 H2O + NADP + Acetone cyanhydrin
1683. rxn39977 | unnamed reaction | (E)-Phenylacetaldoxime <=> (Z)-Phenylacetaldehyde oxime | dG'0 0.0 +/- 0.0 kcal/mol (eQuilibrator)
1684. rxn40037 | L-aspartate-4-semialdehyde hydro-lyase [adding pyruvate and cyclizing; (2S,4S)-4-hydroxy-2,3,4,5-tetrahydrodipicolinate-forming] | Pyruvate + L-Aspartate4-semialdehyde => H2O + H+ + (2S,4S)-4-Hydroxy-2,3,4,5-tetrahydrodipicolinate | EC 4.3.3.7
1685. rxn40092 | 4-coumaroyl-CoA:malonyl-CoA 4-coumaryltransferase (bisdemethoxycurcumin-forming) | H2O + H+ + Malonyl-CoA + 2 4-Coumaroyl-CoA <=> 3 CoA + 2 CO2 + Bisdemethoxycurcumin | EC 2.3.1.211
1686. rxn40098 | (13E)-8alpha-hydroxylabd-13-en-15-yl-diphosphate-lyase (sclareol forming) | H2O + (13E)-8alpha-hydroxylabda-13-en-15-yl diphosphate => PPi + Sclareol | EC 4.2.3.141
1687. rxn40172 | unnamed reaction | Geranylgeranyl diphosphate + Indoleglycerol phosphate => PPi + Glyceraldehyde3-phosphate + 3-Geranylgeranylindole
1688. rxn40173 | 3-geranylgeranylindole,NADPH:oxygen oxidoreductase (10,11-epoxidizing) | NADPH + O2 + H+ + 3-Geranylgeranylindole => H2O + NADP + 10,11-Epoxy-3-geranylgeranylindole
1689. rxn40174 | emindole-SB,NADPH:oxygen oxidoreductase (14,15-epoxidizing) | NADPH + O2 + H+ + Emindole SB => H2O + NADP + 14,15-Epoxyemindole SB
1690. rxn40175 | unnamed reaction | 10,11-Epoxy-3-geranylgeranylindole => Emindole SB
1691. rxn40176 | unnamed reaction | 14,15-Epoxyemindole SB <=> Paspaline
1692. rxn40177 | paspaline-B,NADPH:oxygen oxidoreductase | NADPH + O2 + Paspaline B => H2O + NADP + Formate + 12-Demethyl-11,12-dehydropaspaline
1693. rxn40178 | unnamed reaction | NADPH + O2 + H+ + 12-Demethyl-11,12-dehydropaspaline => H2O + NADP + beta-PC-M6
1694. rxn40179 | unnamed reaction | NADPH + O2 + H+ + beta-PC-M6 => 2 H2O + NADP + 13-Desoxypaxilline
1695. rxn40180 | 13-desoxypaxilline,NADPH:oxygen oxidoreductase | NADPH + O2 + H+ + 13-Desoxypaxilline => H2O + NADP + Paxilline
1696. rxn40181 | unnamed reaction | 2 DMAPP + Paxilline => 2 PPi + 21,22-Diprenylpaxilline
1697. rxn40182 | unnamed reaction | NADPH + O2 + H+ + 13-Desoxypaxilline => 2 H2O + NADP + Paspalicine
1698. rxn40183 | unnamed reaction | NADPH + O2 + H+ + Paspalicine => H2O + NADP + Paspalinine
1699. rxn40184 | dimethylallyl-diphosphate:paspalinine dimethylallyltransferase | DMAPP + Paspalinine <=> PPi + Aflatrem | EC 2.5.1.-
1700. rxn40185 | 13-desoxyterpendole I,NADPH:oxygen oxidoreductase | NADPH + O2 + H+ + 13-Desoxyterpendole I => H2O + NADP + Terpendole I
1701. rxn40186 | unnamed reaction | 3 NADPH + 3 O2 + 3 H+ + 20,21-Diprenylterpendole I => 4 H2O + 3 NADP + Lolitriol
1702. rxn40187 | unnamed reaction | NADPH + O2 + H+ + Lolitrem E => 2 H2O + NADP + Lolitrem B
1703. rxn40188 | unnamed reaction | 2 DMAPP + Terpendole I => 2 PPi + 20,21-Diprenylterpendole I
1704. rxn40189 | dimethylallyl-diphosphate:lolitriol dimethylallyl-O-transferase | DMAPP + Lolitriol <=> PPi + Lolitrem E
1705. rxn40190 | paspaline,NADPH:oxygen oxidoreductase | 2 NADPH + 2 O2 + 2 H+ + Paspaline => 3 H2O + 2 NADP + Paspaline B
1706. rxn40192 | paspaline,NADPH:oxygen oxidoreductase | NADPH + O2 + H+ + Paspaline => H2O + NADP + Terpendole E
1707. rxn40193 | unnamed reaction | 4 NADPH + 4 O2 + 3 H+ + Terpendole E => 5 H2O + 4 NADP + Formate + 13-Desoxyterpendole I
1708. rxn40194 | unnamed reaction | 3 NADPH + 3 O2 + 3 H+ + 12-Demethyl-11,12-dehydropaspaline => 3 H2O + 3 NADP + Terpendole I
1709. rxn40195 | dimethylallyl-diphosphate:terpendole-I dimethylallyl-O-transferase | DMAPP + Terpendole I <=> PPi + Terpendole J
1710. rxn40196 | unnamed reaction | NADPH + O2 + H+ + Terpendole J => 2 H2O + NADP + Terpendole C
1711. rxn40197 | unnamed reaction | Terpendole C <=> 2 H+ + Terpendole K
1712. rxn40198 | unnamed reaction | 2 DMAPP + Terpendole C => 2 PPi + 20,21-Diprenylterpendole C
1713. rxn40199 | unnamed reaction | 2 DMAPP + Terpendole J => 2 PPi + 20,21-Diprenylterpendole J
1714. rxn40212 | unnamed reaction | Terpendole E => Terpendole G
1715. rxn40247 | 3-dimethylallyl-4-hydroxybenzoate:3-amino-4,7-dihydroxycoumarin ligase (AMP-forming) | ATP + 3-Dimethylallyl-4-hydroxybenzoate + 3-Amino-4,7-dihydroxycoumarin <=> PPi + AMP + 8-Demethylnovobiocic acid | EC 6.3.1.15
1716. rxn40248 | S-adenosyl-L-methionine:8-demethylnovobiocic acid C8-methyltransferase | S-Adenosyl-L-methionine + 8-Demethylnovobiocic acid <=> S-Adenosyl-homocysteine + H+ + Novobiocic acid | EC 2.1.1.284
1717. rxn40386 | UDP-D-glucose:(R)-mandelonitrile beta-D-glucosyltransferase | UDP-glucose + Mandelonitrile <=> UDP + H+ + (R)-Prunasin | EC 2.4.1.354; dG'0 -2.0 +/- 0.6 kcal/mol (eQuilibrator)
1718. rxn40410 | chorismate hydro-lyase (3-[(1-carboxyvinyl)oxy]benzoate-forming) | Chorismate => H2O + 3-[(1-Carboxyvinyl)oxy]benzoate | EC 4.2.1.151
1719. rxn40411 | S-adenosyl-L-methionine:3-[(1-carboxyvinyl)-oxy]benzoate adenosyltransferase (bicarbonate-hydrolysing, 6-amino-6-deoxyfutalosine-forming) | H2O + S-Adenosyl-L-methionine + 3-[(1-Carboxyvinyl)oxy]benzoate => L-Methionine + H+ + H2CO3 + 6-amino-6-deoxyfutalosine | EC 2.5.1.120
1720. rxn40413 | phenylacetaldehyde-oxime,NADPH:oxygen oxidoreductase (adding cysteine) | NADPH + O2 + H+ + L-Cysteine + (E)-Phenylacetaldoxime => 2 H2O + NADP + S-(Phenylacetothiohydroximoyl)-L-cysteine
1721. rxn40415 | 4-hydroxyphenylacetaldehyde-oxime,NADPH:oxygen oxidoreductase (adding cysteine) | NADPH + O2 + H+ + L-Cysteine + (E)-4-Hydroxyphenylacetaldehyde-oxime => 2 H2O + NADP + S-(Hydroxyphenylacetothiohydroximoyl)-L-cysteine
1722. rxn40433 | unnamed reaction | 3 NADPH + 3 O2 + 3 H+ + 20,21-Diprenylterpendole J => 4 H2O + 3 NADP + Lolitrem E
1723. rxn40435 | unnamed reaction | 3 NADPH + 3 O2 + 3 H+ + 20,21-Diprenylterpendole C => 4 H2O + 3 NADP + Lolitrem B
1724. rxn40436 | 6-amino-6-deoxyfutalosine deaminase | H2O + H+ + 6-amino-6-deoxyfutalosine => NH3 + Futalosine | EC 3.5.4.40; dG'0 -3.3 +/- 0.5 kcal/mol (eQuilibrator)
1725. rxn40440 | unnamed reaction | H2O + 5-O-Caffeoylshikimic acid <=> H+ + Shikimate + Caffeate